Pelota-HBS1L ribosome dissociation complex
Type: complex
Organism: Homo sapiens
Identifier: SIGNOR-C718
Members: ABCE1, HBS1L, PELO

Targets:
1. Pelota-HBS1L ribosome dissociation complex (complex) destabilizes 80S_cytosolic_ribosome (complex) by binding. PMID 21448132